myricetin 3-O-[beta-D-glucosyl-(1->2)-alpha-L-rhamnoside] + (E)-feruloyl-CoA = myricetin 3-O-[(6-O-[(E)-feruloyl]-beta-D-glucosyl)-(1->2)-alpha-L-rhamnoside] + CoA + H(+)
Rhea reaction RHEA:61196

Participants:
- myricetin 3-O-[beta-D-glucosyl-(1->2)-alpha-L-rhamnoside] [myricetin 3-O-[β-D-glucosyl-(1→2)-α-L-rhamnoside](1−)]: CHEBI:144429; formula C27H29O17, charge -1; SMILES C[C@@H]1O[C@@H](Oc2c(-c3cc(O)c(O)c(O)c3)oc3cc([O-])cc(O)c3c2=O)[C@H](O[C@@H]2O[C@H](CO)[C@@H](O)[C@H](O)[C@H]2O)[C@H](O)[C@H]1O
- (E)-feruloyl-CoA [trans-feruloyl-CoA(4−)]: CHEBI:87305; formula C31H40N7O19P3S, charge -4; SMILES COc1cc(/C=C/C(=O)SCCNC(=O)CCNC(=O)[C@H](O)C(C)(C)COP(=O)([O-])OP(=O)([O-])OC[C@H]2O[C@@H](n3cnc4c(N)ncnc43)[C@H](O)[C@@H]2OP(=O)([O-])[O-])ccc1O
- myricetin 3-O-[(6-O-[(E)-feruloyl]-beta-D-glucosyl)-(1->2)-alpha-L-rhamnoside] [myricetin 3-O-[(6-O-trans-feruloyl-β-D-glucosyl)-(1→2)-α-L-rhamnoside](2−)]: CHEBI:144446; formula C37H36O20, charge -2; SMILES COc1cc(/C=C/C(=O)OC[C@H]2O[C@@H](O[C@H]3[C@H](Oc4c(-c5cc(O)c(O)c(O)c5)oc5cc([O-])cc([O-])c5c4=O)O[C@@H](C)[C@H](O)[C@H]3O)[C@H](O)[C@@H](O)[C@@H]2O)ccc1O
- CoA [coenzyme A(4−)]: CHEBI:57287; formula C21H32N7O16P3S, charge -4; SMILES CC(C)(COP(=O)([O-])OP(=O)([O-])OC[C@H]1O[C@@H](n2cnc3c(N)ncnc32)[C@H](O)[C@@H]1OP(=O)([O-])[O-])[C@@H](O)C(=O)NCCC(=O)NCCS
- H(+) [hydron]: CHEBI:15378; formula H, charge 1; SMILES [H+]
Reaction SMILES (left to right): C[C@@H]1O[C@@H](O/C2=C(\C3=CC(O)=C(O)C(O)=C3)OC3=C(C2=O)C(O)=CC([O-])=C3)[C@H](O[C@@H]2O[C@H](CO)[C@@H](O)[C@H](O)[C@H]2O)[C@H](O)[C@H]1O.COC1=C(O)C=CC(/C=C/C(=O)SCCNC(=O)CCNC(=O)[C@H](O)C(C)(C)COP(=O)([O-])OP(=O)([O-])OC[C@H]2O[C@@H](N3C=NC4=C3N=CN=C4N)[C@H](O)[C@@H]2OP(=O)([O-])[O-])=C1>>COC1=CC(/C=C/C(=O)OC[C@H]2O[C@@H](O[C@H]3[C@H](OC4=C(C5=CC(O)=C(O)C(O)=C5)OC5=C(C4=O)C([O-])=CC([O-])=C5)O[C@@H](C)[C@H](O)[C@H]3O)[C@H](O)[C@@H](O)[C@@H]2O)=CC=C1O.CC(C)(COP(=O)([O-])OP(=O)([O-])OC[C@H]1O[C@@H](N2C=NC3=C2N=CN=C3N)[C@H](O)[C@@H]1OP(=O)([O-])[O-])[C@@H](O)C(=O)NCCC(=O)NCCS.[H+]
Status: approved, chemically balanced.

Literature: PMID:29967287
